Complex: Thyrotropin receptor
Organism: Homo sapiens
Source: CORUM
Cell line: HEK 293T cells
Purification: bioluminescence resonance energy transfer; fluorescent resonance energy transfer
Reference: PMID 15889138
The TSHR exists in monomeric and multimeric forms, and it has been shown that multimeric complexes of the TSHR preferentially localize in lipid rafts. Unlike other glycoprotein hormone receptors, the TSHR exists in several forms on the cell membrane due to intramolecular cleavage of its ectodomain, which causes the production of alpha- and beta-subunits of various lengths. After cleavage and reduction of disulfide bonds, alpha-subunits consisting of the receptor ectodomain may be lost from the cell surface by receptor shedding, leading to accumulation of excess beta-subunits within the membrane. Under normal physiological conditions both cleaved and uncleaved TSHR forms coexist on the cell surface of normal thyrocytes. Multimerization of cleaved/ truncated forms of the beta-subunits with the full-length TSHR has a profound influence on TSHR internalization and signaling (PMID: 20719860).
Synonyms: TSHR homodimer
Functions: plasma membrane; G protein-coupled receptor signaling pathway; thyroid-stimulating hormone signaling pathway
Drugs: Thyrotropin alfa is a recombinant human TSH that is approved for the detection of thyroid remnants and well-differentiated thyroid cancer in post-thyroidectomy patients, as well as for use in combination with RAI for ablation of thyroid tissue remnants in patients who have undergone a near-total or total thyroidectomy for well-differentiated thyroid cancer and who do not have evidence of metastatic disease (PMID: 34386895)

Subunits (1):
- TSHR (thyroid stimulating hormone receptor): Thyrotropin receptor; 2 copies
